MNXR154377: Betaine lipid synthase (20:5(5Z,8Z,11Z,14Z,17Z)/16:1(9Z))

Reaction: 1,2-Diacyl-sn-glycerol(20:5(5Z,8Z,11Z,14Z,17Z)/16:1(9Z)) + 4 S-adenosyl-L-methionine = Diacylglyceryl-N,N,N-trimethyl-beta-alanine (20:5(5Z,8Z,11Z,14Z,17Z)/16:1(9Z)) + S-methyl-5'-thioadenosine + 3 S-adenosyl-L-homocysteine
Not balanced or not checked.
Compounds:
- 1,2-Diacyl-sn-glycerol(20:5(5Z,8Z,11Z,14Z,17Z)/16:1(9Z)) (MNXM1091564; biggM:12dgr205n31619Z)
- S-adenosyl-L-methionine (MNXM1363767; chebi:59789), C15H23N6O5S, charge 1, SMILES C[S+](CC[C@H]([NH3+])C(=O)[O-])C[C@H]1O[C@@H](N2C=NC3=C2N=CN=C3N)[C@H](O)[C@@H]1O
- Diacylglyceryl-N,N,N-trimethyl-beta-alanine (20:5(5Z,8Z,11Z,14Z,17Z)/16:1(9Z)) (MNXM1092858; biggM:dgta205n31619Z)
- S-methyl-5'-thioadenosine (MNXM1101977; chebi:17509), C11H15N5O3S, charge 0, SMILES CSC[C@H]1O[C@@H](N2C=NC3=C2N=CN=C3N)[C@H](O)[C@@H]1O
- S-adenosyl-L-homocysteine (MNXM1102167; chebi:57856), C14H20N6O5S, charge 0, SMILES NC1=NC=NC2=C1N=CN2[C@@H]1O[C@H](CSCC[C@H]([NH3+])C(=O)[O-])[C@@H](O)[C@H]1O

The same reaction in each source database:
- BiGG ACPT_EPA_HDE_c (Betaine lipid synthase (20:5(5Z,8Z,11Z,14Z,17Z)/16:1(9Z))): 5-Methylthioadenosine + 3 S-Adenosyl-L-homocysteine + 4 H+ + Diacylglyceryl-N,N,N-trimethyl-beta-alanine (20:5(5Z,8Z,11Z,14Z,17Z)/16:1(9Z)) = 4 S-Adenosyl-L-methionine + 1,2-Diacyl-sn-glycerol(20:5(5Z,8Z,11Z,14Z,17Z)/16:1(9Z))
